Data on one enzyme class from the literature (BRENDA) (part 2 of 2)
Reaction: a [protein]-N-phospho-L-histidine + H2O = a [protein]-L-histidine + phosphate

Hindupur, S.K.; Colombi, M.; Fuhs, S.R.; Matter, M.S.; Guri, Y.; Adam, K.; Cornu, M.; Piscuoglio, S.; Ng, C.K.Y.; Betz, C.; Liko, D.; Quagliata, L.; Moes, S.; Jenoe, P.; Terracciano, L.M.; Heim, M.H.; Hunter, T.; Hall, M.N. The protein histidine phosphatase LHPP is a tumour suppressor (2018), Nature, 555, 678-682 .
Organisms: Homo sapiens, Mus musculus
Function: metabolism (LHPP is a protein histidine phosphatase and tumour suppressor, suggesting that deregulated histidine phosphorylation is oncogenic) [Mus musculus, Homo sapiens]
Expression: down-regulated (downregulated specifically in tumours) [Mus musculus, Homo sapiens]
Source tissue: hepatoma cell (in patients with hepatocellular carcinoma, low expression of LHPP correlated with increased tumour severity and reduced overall survival) [Homo sapiens]; liver (hepatic expression of LHPP in the hepatocellular carcinoma mouse model reduces tumour burden and prevents the loss of liver function) [Mus musculus]

Martin, D.R.; Dutta, P.; Mahajan, S.; Varma, S.; Stevens, S.M. Structural and activity characterization of human PHPT1 after oxidative modification (2016), Sci. Rep., 6, 23658 .
Organisms: Homo sapiens
Substrates and products: [peptide]-N-phospho-L-histidine + H2O -> [peptide]-L-histidine + phosphate (H2O2 exposure induces selective oxidation of hPHPT1 at Met95, a residue within the substrate binding region. H2O2-induced oxidation does not impact hPHPT1 function negatively)
Function: H2O2 exposure induces selective oxidation of hPHPT1 at Met95, a residue within the substrate binding region. H2O2-induced oxidation does not impact hPHPT1 function negatively

Enzyme: EC 3.9.1.3: phosphohistidine phosphatase.
Hindupur 2018, Protein: LHPP (Q9H008) (cf. EC 3.6.1.1) [Homo sapiens]; Lhpp (Q9D7I5) (cf. EC 3.6.1.1) [Mus musculus]
Hindupur 2018, Names used: LHPP [Mus musculus, Homo sapiens]
Martin 2016, Protein: PHPT1 (Q9NRX4)
Martin 2016, Names used: phosphohistidine phosphatase 1; PHPT1